Target: CEPT1
Organism: Homo sapiens
Identifier: Q9Y6K0
Protein name: Choline/ethanolaminephosphotransferase 1

Regulation collected from pathway and interaction resources:
Binding partners, no direction known: CEPT1 [HINT, HPRD; PMID 10191259, 37137909]

Intercellular roles and location: intracellular, transmembrane